RUNDC1 (Homo sapiens): relations recorded in Comparative Toxicogenomics Database

RUNDC1 is affected by 2-methylcholine [PMID 21179406]; FR900359 [PMID 37730182]; Resveratrol [PMID 23557933]; aflatoxin B1 [PMID 27153756]; atrazine [PMID 22378314]; avobenzone [PMID 31016361]; benzo[a]pyrene [PMID 27901495]; caffeine [PMID 35688186]; doxorubicin [PMID 29803840]; formaldehyde [PMID 20655997]; potassium chromate [PMID 22714537]; torcetrapib [PMID 23228038]; urethane [PMID 28818685]; valproic acid [PMID 29154799].